Metabolic reprogramming and signalling cross-talks in tumour–immune interaction: a system-level exploration
Metabolic reprogramming and signalling cross-talks in tumour–immune interaction: a system-level exploration. Mudita Shukla, et al. R Soc Open Sci. 2024 Mar;11(3):231574. PMC10933535, F1

Pathway diagram of the reconstructed signalling and metabolic interaction network for glioma, T-cell and macrophage in TIME. Signalling and metabolic systems are colour segregated for each cell (glioma, T-cell and macrophage). Output signalling molecules are represented in green colour and inhibitors in red. Interconnections between signalling molecules and metabolites are represented with dotted lines if they are activators (black) and inhibitors (red).

Possible Homo sapiens genes, matched automatically to the figure's text: EGF, ERBB2, IFNG, FAS, CD80, APC, TRAF2, TRADD, TH, HEY, PTEN, TSC2, CCL17, CCL22, TNF, GAN, CD4, IL4R, CCR4, SOCS1, ZAP70, FOXP3
